Pathway: 4-amino-4-deoxy-alpha-L-arabinose undecaprenyl phosphate biosynthesis
Organism: Yersinia pseudotuberculosis serotype IB (strain PB1/+)

Class: Glycolipid biosynthesis

Sub-pathway: 4-amino-4-deoxy-alpha-L-arabinose undecaprenyl phosphate from UDP-4-deoxy-4-formamido-beta-L-arabinose and undecaprenyl phosphate
Step 1 of 2: Undecaprenyl-phosphate 4-deoxy-4-formamido-L-arabinose transferase, gene arnC (YPTS_2404), UniProt B2K5L4, EC 2.4.2.53
  UDP-4-deoxy-4-formamido-beta-L-arabinose + di-trans,octa-cis-undecaprenyl phosphate = 4-deoxy-4-formamido-alpha-L-arabinopyranosyl di-trans,octa-cis-undecaprenyl phosphate + UDP [RHEA:27722]
  Location: Cell inner membrane; Multi-pass membrane protein
  Function: Catalyzes the transfer of 4-deoxy-4-formamido-L-arabinose from UDP to undecaprenyl phosphate. The modified arabinose is attached to lipid A and is required for resistance to polymyxin and cationic antimicrobial peptides.
  Evidence for the pathway: by sequence model
Step 2 of 2: Probable 4-deoxy-4-formamido-L-arabinose-phosphoundecaprenol deformylase ArnD, gene arnD (YPTS_2402), UniProt B2K5L2, EC 3.5.1.n3
  4-deoxy-4-formamido-alpha-L-arabinopyranosyl di-trans,octa-cis-undecaprenyl phosphate + H2O = 4-amino-4-deoxy-alpha-L-arabinopyranosyl di-trans,octa-cis-undecaprenyl phosphate + formate [RHEA:27734]
  Function: Catalyzes the deformylation of 4-deoxy-4-formamido-L-arabinose-phosphoundecaprenol to 4-amino-4-deoxy-L-arabinose-phosphoundecaprenol. The modified arabinose is attached to lipid A and is required for resistance to polymyxin and cationic antimicrobial peptides.
  Evidence for the pathway: by sequence model
